Compound: Avermectin B1a monosaccharide
KEGG compound C11981

## Properties
  Formula: C41H60O11
  Exact mass: 728.4136
  Mol weight: 728.91

## Reactions
  Avermectin B1a aglycone + dTDP-L-oleandrose <=> Avermectin B1a monosaccharide + dTDP (R06488, EC 2.4.1.-)
  Avermectin B1a monosaccharide + dTDP-L-oleandrose <=> Avermectin B1a + dTDP (R06489, EC 2.4.1.-)

## Pathways
  Biosynthesis of 12-, 14- and 16-membered macrolides (map00522)
  Metabolic pathways (map01100)
  Biosynthesis of secondary metabolites (map01110)

## Modules
  Avermectin biosynthesis, 2-methylbutanoyl-CoA/isobutyryl-CoA => 6,8a-Seco-6,8a-deoxy-5-oxoavermectin 1a/1b aglycone => avermectin A1a/B1a/A1b/B1b (M00777)

## Classification
  Lipids > PK  Polyketides > PK04 Macrolides and lactone polyketides

## Cross-references
  PubChem: 14142
  ChEBI: 29536
  NIKKAJI: J419.687B
